Isopentenyl diphosphate biosynthesis via DXP pathway in Mycobacteroides abscessus (strain ATCC 19977 / DSM 44196 / CCUG 20993 / CIP 104536 / JCM 13569 / NCTC 13031 / TMC 1543 / L948) (Mycobacterium abscessus)

Class: Isoprenoid biosynthesis

Sub-pathway: isopentenyl diphosphate from 1-deoxy-D-xylulose 5-phosphate
Step 4 of 6: 2-C-methyl-D-erythritol 2,4-cyclodiphosphate synthase, gene ispF (MAB_0570), UniProt B1MGY4, EC 4.6.1.12
  4-CDP-2-C-methyl-D-erythritol 2-phosphate = 2-C-methyl-D-erythritol 2,4-cyclic diphosphate + CMP [RHEA:23864]
  Cofactors: a divalent metal cation
  Function: Involved in the biosynthesis of isopentenyl diphosphate (IPP) and dimethylallyl diphosphate (DMAPP), two major building blocks of isoprenoid compounds. Catalyzes the conversion of 4-diphosphocytidyl-2-C-methyl-D-erythritol 2-phosphate (CDP-ME2P) to 2-C-methyl-D-erythritol 2,4-cyclodiphosphate (ME-CPP) with a corresponding release of cytidine 5-monophosphate (CMP).
  Evidence for the pathway: by sequence model
